Organism: Mus musculus
Source: miRTarBase
Content: experimentally tested microRNA to target interactions; genes are those of the organism named

Weak evidence from HITS-CLIP, PMID 19536157 (6):
- Ca10 (carbonic anhydrase 10)
- Clec7a (C-type lectin domain family 7, member a)
- Magee2 (MAGE family member E2)
- Ptpre (protein tyrosine phosphatase receptor type E)
- Trp53i11 (transformation related protein 53 inducible protein 11)
- Zfp488 (zinc finger protein 488)

Weak evidence from HITS-CLIP, PMID 21258322 (17):
St18, Dmd, Arhgef9, Foxk1, Tns4, Ubtf, Trim65, Lcp2, Ncam1, Btrc, Mbnl3, Neurod2, Gpr68, Acot2, Asxl2, Rasal2, B4galt6

Weak evidence from HITS-CLIP, PMID 23142080 (5):
Cdk13, Vcf1, Carnmt1, Bnc2, Xk

Weak evidence from HITS-CLIP, PMID 23597149 (52):
- Pacsin2 (protein kinase C and casein kinase substrate in neurons 2)
- Havcr2 (hepatitis A virus cellular receptor 2)
- Npr3 (natriuretic peptide receptor 3)
- Cacna2d2 (calcium channel, voltage-dependent, alpha 2/delta subunit 2)
- Mapkbp1 (mitogen-activated protein kinase binding protein 1)
- Smo (smoothened, frizzled class receptor)
- Tmem47 (transmembrane protein 47)
- Zfp449 (zinc finger protein 449)
- Snx12 (sorting nexin 12)
- Elovl6 (ELOVL fatty acid elongase 6)
- Creg2 (cellular repressor of E1A-stimulated genes 2)
- Trpc7 (transient receptor potential cation channel, subfamily C, member 7)
- Slc6a17 (solute carrier family 6 (neurotransmitter transporter), member 17)
- Nab1 (Ngfi-A binding protein 1)
- Ssr1 (signal sequence receptor, alpha)
- Zfp92 (zinc finger protein 92)
- Ackr4 (atypical chemokine receptor 4)
- Slc1a2 (solute carrier family 1 (glial high affinity glutamate transporter), member 2)
- Barhl2 (BarH like homeobox 2)
- Stxbp5l (syntaxin binding protein 5-like)
- Gria3 (glutamate receptor, ionotropic, AMPA3 (alpha 3))
- Pgm5 (phosphoglucomutase 5)
- Oxtr (oxytocin receptor)
- Kcnj16 (potassium inwardly-rectifying channel, subfamily J, member 16)
- Tmem151b (transmembrane protein 151B)
- Mlec (malectin)
- Slc25a21 (solute carrier family 25 (mitochondrial oxodicarboxylate carrier), member 21)
- Zscan29 (zinc finger SCAN domains 29)
- Slc25a12 (solute carrier family 25 (mitochondrial carrier, Aralar), member 12)
- Fndc3a (fibronectin type III domain containing 3A)
- Wrn (Werner syndrome RecQ like helicase)
- Nsun3 (NOL1/NOP2/Sun domain family member 3)
- Nkx2-9 (NK2 homeobox 9)
- Bend4 (BEN domain containing 4)
- Itga9 (integrin alpha 9)
- Sim1 (single-minded family bHLH transcription factor 1)
- Gfra2 (glial cell line derived neurotrophic factor family receptor alpha 2)
- Uncx (UNC homeobox)
- Unc13b (unc-13 homolog B)
- Ceacam1 (CEA cell adhesion molecule 1)
- Tnfrsf13c (tumor necrosis factor receptor superfamily, member 13c)
- Proser3 (proline and serine rich 3)
- Gpr146 (G protein-coupled receptor 146)
- Epas1 (endothelial PAS domain protein 1)
- Map3k7 (mitogen-activated protein kinase kinase kinase 7)
- Ap1ar (adaptor-related protein complex 1 associated regulatory protein)
- Tacr2 (tachykinin receptor 2)
- Man2a2 (mannosidase 2, alpha 2)
- Mdm2 (MDM2 proto-oncogene)
- Igf2 (insulin-like growth factor 2)
- Csf2ra (colony stimulating factor 2 receptor, alpha, low-affinity (granulocyte-macrophage))
- Zfp248 (zinc finger protein 248)

Weak evidence from HITS-CLIP, PMID 25083871 (31):
Slc24a2 Cap2 Zfp157 Etv3 Frk Tet2 Dzip3 Oxsm Ehhadh Ltf Bltp3b Fermt1 Cd28 Chrna1 Htt Gcnt4 Asap3 Atxn1 Gm4841 Tiprl Slc31a2 Zfp68 Akap7 Slc60a2c Agtrap
Chrnd Zfp26 Rhobtb1 Nat8f4 Nat8f2 Cd200r1

microRNA: mmu-miR-466n-5p
